MNXR103149: Phosphonate hydrogenase (periplasm)

Reaction: phosphonate (MNXM1094019) + H2O (WATER) = H2 (MNXM1108018) + phosphate (MNXM9)
Mass and charge balanced.

The same reaction in each source database:
- BiGG PPTHpp (Phosphonate hydrogenase (periplasm)): Hydrogen + Phosphate = H2O H2O + Phosphonate
- Rhea 29451: phosphonate + H2O = H2 + phosphate
- ModelSEED rxn09184 (Phosphonate hydrogenase (periplasm); PPTHpp; Phosphonate hydrogenase): H2O + Phosphonate = Phosphate + H+ + H2
